carrageenan degradation locus of Paraglaciecola hydrolytica S66 (PUL0796)

Experimentally studied polysaccharide utilization locus (dbCAN-PUL).
Substrate: carrageenan
Direction: degradation
Organism: Paraglaciecola hydrolytica S66
Genome: NZ_LSNE01000005.1, 187809-238906
Loci: AX660_RS08785-AX660_RS08950 (Ph1646–Ph1681)
Evidence: recombinant protein expression, RT-PCR, enzyme activity assay
PMID: 29774012
CAZyme families: GH127,GH16_13,GH16_17,GH167,GH82
Paper: A Novel Enzyme Portfolio for Red Algal Polysaccharide Degradation in the Marine Bacterium Paraglaciecola hydrolytica S66(T) Encoded in a Sizeable Polysaccharide Utilization Locus. 29774012, Front Microbiol. 2018 May 3;9:839. doi: 10.3389/fmicb.2018.00839. eCollection 2018.

Marine microbes are a rich source of enzymes for the degradation of diverse polysaccharides. Paraglaciecola hydrolytica S66(T) is a marine bacterium capable of hydrolyzing polysaccharides found in the cell wall of red macroalgae. In this study, we applied an approach combining genomic mining with functional analysis to uncover the potential of this bacterium to produce enzymes for the hydrolysis of complex marine polysaccharides. A special feature of P. hydrolytica S66(T) is the presence of a large genomic region harboring an array of carbohydrate-active enzymes (CAZymes) notably agarases and carrageenases. Based on a first functional characterization combined with a comparative sequence analysis, we confirmed the enzymatic activities of several enzymes required for red algal polysaccharide degradation by the bacterium. In particular, we report for the first time, the discovery of novel enzyme activities targeting furcellaran, a hybrid carrageenan containing both beta-carrageenan and kappa/beta-carrageenan motifs. Some of these enzymes represent a new subfamily within the CAZy classification. From the combined analyses, we propose models for the complete degradation of agar and kappa/beta-type carrageenan by P. hydrolytica S66(T). The novel enzymes described here may find value in new bio-based industries and advance our understanding of the mechanisms responsible for recycling of red algal polysaccharides in marine ecosystems.

Genes in order:

AX660_RS08785, 1-1488 (+): CAZyme, GH16_13
AX660_RS08790, 1522-3069 (+): sulfatase-like hydrolase/transferase
AX660_RS08795, 3106-4575 (+): sulfatase
AX660_RS08800, 4617-6500 (+): CRTAC1 family protein
AX660_RS08805, 6551-8533 (+): CAZyme, GH127
AX660_RS08810, 8615-9652 (+): hypothetical protein
AX660_RS08815, 9889-10407 (-): hypothetical protein
AX660_RS23295, 10671-11107 (-): hypothetical protein
AX660_RS08820, 11156-12628 (-): hypothetical protein
AX660_RS08825, 13255-14370 (-): lactonase family protein
AX660_RS08830, 14489-15472 (-): CAZyme, GH16_13
AX660_RS08835, 15659-18091 (-): CAZyme, GH167
AX660_RS08840, 18116-20467 (-): alkaline phosphatase D family protein
AX660_RS08845, 20587-22263 (-): CAZyme, GH82
AX660_RS08850, 22422-23138 (-): DUF6445 family protein
AX660_RS08855, 23159-23890 (-): signal transduction protein, Y_Y_Y
AX660_RS08860, 23890-25281 (-): CAZyme, GH16_13
AX660_RS08865, 25312-26280 (-): CAZyme, GH16_17
AX660_RS08870, 26358-28118 (-): Ig-like domain-containing protein
AX660_RS08875, 28190-31855 (-): TonB-dependent receptor
AX660_RS08880, 32737-33822 (-): DUF917 domain-containing protein
AX660_RS08885, 33819-35399 (-): hydantoinase/oxoprolinase family protein
AX660_RS08890, 35412-36698 (-): purine-cytosine permease family protein
AX660_RS08895, 36774-38900 (-): transporter, TC 1.B.14.8.1
AX660_RS08900, 39074-39574 (+): transcription factor, MarR,DBD-SUPERFAMILY + 0040517
AX660_RS08905, 39595-40059 (-): transcription factor, HTH_11,DBD-SUPERFAMILY + 0044258
AX660_RS08910, 40194-41267 (+): ornithine cyclodeaminase
AX660_RS08915 (ctlX), 41267-42190 (+): transcription factor, Crp
AX660_RS08920, 42800-43849 (-): CAZyme, GH16_13
AX660_RS08925, 44560-45126 (+): FadR/GntR family transcriptional regulator
AX660_RS08930, 45173-46594 (+): sulfatase-like hydrolase/transferase
AX660_RS08935, 46827-48272 (+): NAD-dependent succinate-semialdehyde dehydrogenase
AX660_RS08940, 48269-49432 (+): mandelate racemase/muconate lactonizing enzyme family protein
AX660_RS08945, 49470-50447 (+): 2-dehydro-3-deoxygalactonokinase
AX660_RS08950, 50457-51098 (+): 2-dehydro-3-deoxy-6-phosphogalactonate aldolase